LexA regulon
Vibrio fischeri ES114, RegPrecise 3

Biological process: SOS response
Effector: DNA damage
Regulator family: LexA
Regulator locus tag: VF_2442
Regulog: LexA - Vibrionales
Regulator type: Transcription factor
Regulation mode: repressor
Size: 17 genes in 14 operons
Method: comparative genomics reconstruction; positions are relative to the first gene's start codon

Regulated operons:
Operon topB
  Site: AACTGTCTATTCATACAGGT at -29 (score 5.3)
  topB (VF_1641): DNA topoisomerase III (EC 5.99.1.2)
Operon rmuC
  Site: AACTGGACATTTATCCAGTA at -62 (score 5.7)
  rmuC (VF_0044): DNA recombination protein RmuC
Operon recA
  Site: CACTGTACAAATAGACAGTA at -69 (score 5.7)
  recA (VF_0535): Recombinase A
Operon recN
  Sites: TACTGTATAAAGAAACAGTA at -76 (score 6); TACTGTGTCTATATACAGTG at -54 (score 5.3)
  recN (VF_1998): DNA repair protein RecN
Operon mutH
  Site: CACTGTATATGGATCCAGAA at -140 (score 4.9)
  mutH (VF_0455): DNA mismatch repair endonuclease MutH
Operon VC1191
  Site: TACTGTATAAATACACACTG at -43 (score 5.4)
  VC1191 (VF_1493): Superfamily II DNA and RNA helicase
Operon xerD-dsbC-recJ
  Site: TACTGTAATTCTAACCAGTG at -51 (score 5)
  xerD (VF_0448): Site-specific recombinase XerD
  dsbC (VF_0449): Thiol:disulfide interchange protein
  recJ (VF_0450): Single-stranded-DNA-specific exonuclease RecJ (EC 3.1.-.-)
Operon umuD
  Site: CGCTGTACTTATATACAGTG at -27 (score 5.2)
  umuD (VF_1269): DNA polymerase V, subunit UmuD
Operon dinB
  Site: AACTGTGTTTTTATACAGTT at -27 (score 5.6)
  dinB (VF_0734): DNA polymerase IV (EC 2.7.7.7)
Operon lexA
  Sites: AGCTGTATATACTCACAGTG at -45 (score 5.1); AACTGTATAAACAGACAGGT at -25 (score 5.7)
  lexA (VF_2442): SOS-response repressor and protease LexA (EC 3.4.21.88)
Operon ruvA-ruvB
  Site: TACTGGATATCTATCCAGTT at -66 (score 5.8)
  ruvA (VF_0951): Holliday junction DNA helicase RuvA
  ruvB (VF_0952): Holliday junction DNA helicase RuvB
Operon uvrA
  Site: CACTGTTTTTTTATCCAGTA at -90 (score 5.5)
  uvrA (VF_0341): Excinuclease ABC subunit A
Operon uvrD
  Site: ACATGTATAAATAACCAGTG at -27 (score 5.2)
  uvrD (VF_0068): ATP-dependent DNA helicase II
Operon yebG
  Site: TACTGTATAAAACACCAGTT at -41 (score 5.5)
  yebG (VF_0577): SOS regulon DNA damage-inducible protein
